Compound: Valienone 7-phosphate
KEGG compound C17697

## Properties
- Formula: C7H11O8P
- Exact mass: 254.0192
- Mol weight: 254.13

## Reactions
- Valienone + ATP <=> Valienone 7-phosphate + ADP (R11234, EC 2.7.1.214)
- Valienone 7-phosphate <=> 1-epi-Valienol 7-phosphate (R11235)
- Valienone 7-phosphate <=> Validone 7-phosphate (R11236)
- Valienone 7-phosphate <=> Valienol 7-phosphate (R11498)

## Pathways
- Acarbose and validamycin biosynthesis (map00525)
- Metabolic pathways (map01100)
- Biosynthesis of secondary metabolites (map01110)

## Modules
- Validamycin A biosynthesis, sedoheptulopyranose-7P => validamycin A (M00815)

## Cross-references
- PubChem: 315431297
